A pathway in Bos taurus.

How the pathway is wired (the order is not curated; it follows the arrows of the diagram):
1. IGF1R -> Insulin Receptor Substrates (SHC3, IRS1, IRS2, SHC1, IRS4, SHC2, GAB1)
2. Insulin Receptor Substrates (SHC3, IRS1, IRS2, SHC1, IRS4, SHC2, GAB1) -> Ras-MAPK Signaling (RAC1, GRB2, SOS1, RAC2, RRAD, GRB14, SOS2 (L2HGDH), RAF1, HRAS, GRB10)
3. Insulin Receptor Substrates (SHC3, IRS1, IRS2, SHC1, IRS4, SHC2, GAB1) -> IRS1:PIK3CA complex
4. Ras-MAPK Signaling (RAC1, GRB2, SOS1, RAC2, RRAD, GRB14, SOS2 (L2HGDH), RAF1, HRAS, GRB10) -> MEK/MAP Kinases (MINK1, MAP4K4, MAP3K2, MAPK12, MAP3K5, MAPK10, MAP3K3, MAP4K1, MAPK3, MAP2K7, MAPK13, MAP3K1, MAP4K3, MAP2K6, MAP3K8, MAP3K12, MAP2K4, MAPK7, MAPK14, MAP3K11, MAP3K7, MAPK11, MAPK9, MAPK6, MAP3K13, MAP2K3, MAPK4, MAP4K2, MAP2K5, MAP3K10, MAPK1, MAP2K1, MAP3K6, MAP3K4, MAP3K9, MAP4K5, MAP2K2, MAPK8, MAP3K14)
5. MEK/MAP Kinases (MINK1, MAP4K4, MAP3K2, MAPK12, MAP3K5, MAPK10, MAP3K3, MAP4K1, MAPK3, MAP2K7, MAPK13, MAP3K1, MAP4K3, MAP2K6, MAP3K8, MAP3K12, MAP2K4, MAPK7, MAPK14, MAP3K11, MAP3K7, MAPK11, MAPK9, MAPK6, MAP3K13, MAP2K3, MAPK4, MAP4K2, MAP2K5, MAP3K10, MAPK1, MAP2K1, MAP3K6, MAP3K4, MAP3K9, MAP4K5, MAP2K2, MAPK8, MAP3K14) -> Cell Growth Differentiation
6. MEK/MAP Kinases (MINK1, MAP4K4, MAP3K2, MAPK12, MAP3K5, MAPK10, MAP3K3, MAP4K1, MAPK3, MAP2K7, MAPK13, MAP3K1, MAP4K3, MAP2K6, MAP3K8, MAP3K12, MAP2K4, MAPK7, MAPK14, MAP3K11, MAP3K7, MAPK11, MAPK9, MAPK6, MAP3K13, MAP2K3, MAPK4, MAP4K2, MAP2K5, MAP3K10, MAPK1, MAP2K1, MAP3K6, MAP3K4, MAP3K9, MAP4K5, MAP2K2, MAPK8, MAP3K14) -> p90 Rsk Kinases (RPS6KA4, RPS6KA3, RPS6KA6, RPS6KA5, RPS6KA1, RPS6KA2)
7. IRS1:PIK3CA complex -> PDK/Akt Signaling (GSK3B, AKT2, AKT1, SGK3, SGK1, GSK3A, PDPK1, SGK2)
8. PDK/Akt Signaling (GSK3B, AKT2, AKT1, SGK3, SGK1, GSK3A, PDPK1, SGK2) -| Tor Signaling (TSC2, TSC1)
9. PDK/Akt Signaling (GSK3B, AKT2, AKT1, SGK3, SGK1, GSK3A, PDPK1, SGK2) -> Vesicular Trafficking (STXBP2, CYTH3, KIF5B, EHD2, ARF6, RAB4A, CAP1, STXBP1, CRK, STXBP4, TBC1D4, SH2B2, EHD1, ARHGAP33, STX4, SNAP25, RHOQ, SNAP23, CBLB, STXBP3, CBL, FLOT2, CBLC, MYO1C, RHOJ, SORBS1, ARF1, RAPGEF1, VAMP2, FLOT1, KIF3A)
10. PDK/Akt Signaling (GSK3B, AKT2, AKT1, SGK3, SGK1, GSK3A, PDPK1, SGK2) -> Transcriptional Regulators & Immediate Early Genes (SRF, ELK1, FOXO1, FOS, JUN, FOXO3, EGR1)
11. Tor Signaling (TSC2, TSC1) -| RHEB
12. RHEB -> MTOR
13. MTOR -| Insulin Receptor Substrates (SHC3, IRS1, IRS2, SHC1, IRS4, SHC2, GAB1)
14. MTOR -> p70 S6 Kinases (RPS6KB2, RPS6KB1)
15. MTOR -> Translation Regulation (EIF4EBP1, EIF4E)
16. Vesicular Trafficking (STXBP2, CYTH3, KIF5B, EHD2, ARF6, RAB4A, CAP1, STXBP1, CRK, STXBP4, TBC1D4, SH2B2, EHD1, ARHGAP33, STX4, SNAP25, RHOQ, SNAP23, CBLB, STXBP3, CBL, FLOT2, CBLC, MYO1C, RHOJ, SORBS1, ARF1, RAPGEF1, VAMP2, FLOT1, KIF3A) -> SLC2A4
17. PI 3-Kinase isoforms (PIK3CD, PIK3C3, PIK3R3, PIK3R1, PIK3C2G, PIK3R2, PIK3CG, PIK3CB, PIK3R4, PIK3C2A, PIK3CA) -> IRS1:PIK3CA complex
18. PTP -> INSR
19. INSR -> Insulin Receptor Substrates (SHC3, IRS1, IRS2, SHC1, IRS4, SHC2, GAB1)

Also drawn, without a connecting line: Metabolic Regulation (GYG1, PFKM, GYS1, PFKL, GYS2, PPP1R3A, LIPE); Modulators of Insulin Action (PTPRF, IKBKB, SOCS3, PRKCH, PRKCD, PTEN, TRIB3, XBP1, PRKCB, ENPP1, PRKCZ, PRKCQ, PRKAA2, PTPN1, MAPK8, INPPL1, INPP4A, PTPN11, SOCS1, PRKCI, PRKAA1, PRKCA); SLC2A1

Members (159): STXBP2, PIK3CD, PIK3C3, CYTH3, PTPRF, RAC1, GSK3B, MINK1, GRB2, SHC3, IRS1, SLC2A1, RPS6KA4, IKBKB, MAP4K4, SOCS3, PRKCH, KIF5B, EHD2, ARF6, GYG1, AKT2, SRF, MAP3K2, RAB4A, PRKCD, AKT1, CAP1, RHEB, PFKM, STXBP1, PIK3R3, MAPK12, PIK3R1, MAP3K5, IRS2, PIK3C2G, PIK3R2, MAPK10, MAP3K3, MAP4K1, MAPK3, RPS6KA3, PTEN, ELK1, SHC1, CRK, TRIB3, STXBP4, RPS6KA6, INSR, XBP1, FOXO1, EIF4EBP1, TBC1D4, PRKCB, MAP2K7, RPS6KB2, SOS1, RAC2, FOS, PIK3CG, RRAD, PIK3CA, IRS4, SGK3, SH2B2, MAPK13, GYS1, TSC2, PIK3CB, EHD1, MAP3K1, MAP4K3, ENPP1, MAP2K6, ARHGAP33, SLC2A4, MAP3K8, PFKL, TSC1, MAP3K12, RPS6KA5, STX4, IGF1R, PRKCZ, SNAP25, MAP2K4, GRB14, PRKCQ, RPS6KA1, MAPK7, RPS6KA2, MAPK14, RPS6KB1, RHOQ, MAP3K11, PRKAA2, SNAP23, PTPN1, MAPK8, INPPL1, CBLB, MAP3K7, STXBP3, INPP4A, SGK1, CBL, PIK3R4, MAPK11, MAPK9, PTPN11, GYS2, JUN, SOCS1, MAPK6, EIF4E, SHC2, FLOT2, CBLC, MYO1C, GAB1, RHOJ, GSK3A, PRKCI, PRKAA1, SORBS1, L2HGDH, MAP3K13, PPP1R3A, RAF1, ARF1, MTOR, PRKCA, LIPE, MAP2K3, MAPK4, MAP4K2, PDPK1, HRAS, RAPGEF1, FOXO3, MAP2K5, GRB10, EGR1, MAP3K10, VAMP2, PIK3C2A, MAPK1, FLOT1, MAP2K1, MAP3K6, SGK2, MAP3K4, MAP3K9, KIF3A, MAP4K5, MAP2K2, MAP3K14

Pathway name: Insulin signaling
Organism: Bos taurus. WikiPathways WP966.
This pathway was inferred from Homo sapiens pathway WP481 (r94171)] with a 98.0% conversion rate.
Classified as: insulin signaling pathway

Insulin signaling influences energy metabolism as well as growth. The presence of insulin signals the fed state, and this signal is passed via the AKT branch, which leads to the uptake of glucose from the blood. Other branches of the signal cascade lead to cell growth and differentation.

Diagram labels: Glucose Transport
Literature for components:
- PTP: PMID 11282018
References:
- Saltiel AR et al. (2001) Insulin signalling and the regulation of glucose and lipid metabolism. Nature. PMID 11742412
- Quon MJ et al. (1991) A mathematical model and computer simulation study of insulin sensitive glucose transporter regulation. J Theor Biol. PMID 1890850
- Bevan P (2001) Insulin signalling. J Cell Sci. PMID 11282018